COVID-19 pathogenesis and MSCs role in the elimination of SARS-CoV-2 related complications (1) SARS-CoV-2 enters alveolar type II cells through binding ACE2
Proposed Mechanisms of Targeting COVID-19 by Delivering Mesenchymal Stem Cells and Their Exosomes to Damaged Organs. Elham Jamshidi, et al. Stem Cell Rev Rep. 2021 Jan 11 :1-17. PMC7799400, F1

COVID-19 pathogenesis and MSCs role in the elimination of SARS-CoV-2 related complications (1) SARS-CoV-2 enters alveolar type II cells through binding ACE2. As a result, angiotensin II accumulates in the alveoli and binds to ATR1, which acts as a lung damage promoting factor and induces vasoconstriction, inflammation, fibrosis, and apoptosis of alveolar epithelial cells. (2.1) M1 alveolar macrophages produce various pro-inflammatory cytokines, including TNF-α, IL-6, IL-8, and IL-1. TNF-α depletion during the severe phase of COVID-19 activates the extrinsic apoptosis pathway in the alveolar cells and results in massive lung tissue fibrosis. (2.2) TNF-α, IL-6, and IL-8 secretion by M1 alveolar macrophages attract both MSCs to the site of inflammation. (2.3) IL-1β and TNF-α increase hyaluronic acid production by type II surfactant-secreting alveolar cells and fibroblasts. (3.1) MSCs produce IL-1ra, which competes with IL-1, secreted from M1 macrophages, for the IL-1 receptor and suppresses IL-1 effects. (3.2) MSCs decrease TNF-α production of macrophages by their secreted exosomes such as mir-451 containing exosomes. (4.1) IL-1, TNF-α, IL-6, and IL-8 production by alveolar macrophages increase immune cell accumulation in the alveoli. (4.2, 3) M1 macrophages secrete IL-6 and TGF-β, increasing naïve T cell differentiation to T helper 17 cells and decreasing naïve T cell differentiation to regulatory T cells. (5) MSCs reduce immune cell infiltration to the alveoli through the secretion of IL-10, KGF, and IGF-1. (6.1) MSCs increase M2 phenotype macrophages and, as a result, decrease inflammatory cytokines production by M1 macrophages. MSCs increase the infiltration of macrophages to the site of thrombosis. (6.2) M2 macrophages promote tissue repair through several mechanisms, such as vessel recanalization. They secrete VEGF and bFGF, which support the proliferation of endothelial cells. (7) PGE-2, IDO, and COX-2 are secreted by MSC that inhibit the proliferation of infiltrated B cells and T cells. (8) MSC-derived EVs increase T cell differentiation to Regulatory T cells. T reg cells inhibit over-activation of immune responses. (9) Hypoxia, which is a consequence of severe chronic inflammation, promotes MSCs differentiation to type II alveolar cells. (10) MSCs secrete KGF, HGF, pro-SPC, TTF-1, and CFTR, which reduce the accumulation of angiotensin II. As a result, they decrease the apoptosis of alveolar cells while they increase their proliferation. (11) MSCs transfer their mitochondria to the alveolar cells and improve their function. (12) MSCs facilitate injured endothelium repair through secretion of HGF, KGF, and angiopoietin 1. (13) MSC-derived microvessels decrease pulmonary arterial pressure and pulmonary vascular resistance that results in diminished fluid accumulation in the alveoli.

Candidate Homo sapiens genes, from OCR of the figure and alias matching: HGF, ACE2, IGF1, CFTR, MSC
